Data on one enzyme class from the literature (BRENDA)
Reaction: S-adenosyl-L-methionine + adenine22 in tRNA = S-adenosyl-L-homocysteine + N1-methyladenine22 in tRNA

Roovers, M.; Kaminska, K.H.; Tkaczuk, K.L.; Gigot, D.; Droogmans, L.; Bujnicki, J.M. The YqfN protein of Bacillus subtilis is the tRNA: m1A22 methyltransferase (TrmK) (2008), Nucleic Acids Res., 36, 3252-3262.
Organisms: Bacillus subtilis
Natural substrates and products: S-adenosyl-L-methionine + adenine22 in tRNA -> S-adenosyl-L-homocysteine + N1-methyladenine22 in tRNA (a methyl group at position N1 prevents Watson-Crick-type base pairing by adenosine and is therefore important for regulation of structure and stability of tRNA molecules)
Substrates and products: S-adenosyl-L-methionine + adenine22 in Bacillus subtilis tRNA(Ser) -> S-adenosyl-L-homocysteine + N1-methyladenine22 in Bacillus subtilis tRNA(Ser) (crude Escherichia coli tRNA is used, since it does not contain m1A22); S-adenosyl-L-methionine + adenine22 in tRNA -> S-adenosyl-L-homocysteine + N1-methyladenine22 in tRNA (crude Escherichia coli tRNA is used, since it does not contain m1A22)
Temperature optimum: 37 °C (assay at)
Cloning: expression in Escherichia coli

Ta, H.M.; Kim, K.K. Crystal structure of Streptococcus pneumoniae Sp1610, a putative tRNA methyltransferase, in complex with S-adenosyl-L-methionine (2010), Protein Sci., 19, 617-624.
Organisms: Streptococcus pneumoniae
Natural substrates and products: S-adenosyl-L-methionine + adenine22 in tRNA -> S-adenosyl-L-homocysteine + N1-methyladenine22 in tRNA
Subunits: monomer (Sp1610 exists as a monomer both in solution and in the P212121 crystal)
Crystal structure: crystal structure of Sp1610 in the ligand-free and the AdoMet-bound forms at resolutions of 2.0 and 3.0 A, microbatch method
Cloning: expression in Escherichia coli

Degut, C.; Barraud, P.; Larue, V.; Tisne, C. Backbone resonance assignments of the m1A22 tRNA methyltransferase TrmK from Bacillus subtilis (2016), Biomol. NMR Assign., 10, 253-257 .
Organisms: Bacillus subtilis, Bacillus subtilis 168
Natural substrates and products: S-adenosyl-L-methionine + adenine22 in tRNA -> S-adenosyl-L-homocysteine + N1-methyladenine22 in tRNA [Bacillus subtilis, Bacillus subtilis 168]
Cofactors: S-adenosyl-L-methionine [Bacillus subtilis]
Function: evolution (Bacillus subtilis TrmK belongs to the COG2384 (cluster of orthologous groups). The members of this family are found in Gram-negative and Gram-positive bacteria. Their sequences are well-conserved in many bacterial pathogens) [Bacillus subtilis]; NMR chemical shift mapping is used to get insight on the protein-RNA recognition mode [Bacillus subtilis]
Variants: C35S/C152S (site-directed mutagenesis, since wild-type TrmK is prone to aggregation through cysteine oxidation, a protein variant with cysteine to serine mutations (i.e. C35S and C152S) is produced, which shows abolished protein aggregation and retains full enzymatic activity) [Bacillus subtilis]
Subunits: backbone 1H, 15N and 13C chemical shift assignments of TrmK from Bacillus subtilis obtained by heteronuclear multidimensional NMR spectroscopy as well as its secondary structure in solution, overview [Bacillus subtilis]
Cloning: gene trmK, recombinant overexpression of N-terminally His6-tagged mutant enzyme C35S/C152S in Escherichia coli strain BL21(DE3) [Bacillus subtilis]
Purification: recombinant N-terminally His6-tagged mutant enzyme C35S/C152S from Escherichia coli strain BL21(DE3) by nickel affinity chromatography, tag cleavage by thrombin, followed by ultrafiltration and gel filtration [Bacillus subtilis]

Oerum, S.; Degut, C.; Barraud, P.; Tisne, C. m1A Post-transcriptional modification in tRNAs (2017), Biomolecules, 7, 20 .
Organisms: Listeria monocytogenes serotype 4b, Listeria monocytogenes serotype 4b LL195, Staphylococcus aureus, Streptococcus pneumoniae, Vibrio cholerae
Natural substrates and products: S-adenosyl-L-methionine + adenine22 in tRNA -> S-adenosyl-L-homocysteine + N1-methyladenine22 in tRNA [Streptococcus pneumoniae, Vibrio cholerae, Listeria monocytogenes serotype 4b, Staphylococcus aureus, Listeria monocytogenes serotype 4b LL195]
Cofactors: S-adenosyl-L-methionine [Streptococcus pneumoniae, Vibrio cholerae, Listeria monocytogenes serotype 4b, Staphylococcus aureus]
Function: evolution (the m1A22 MTase (TrmK) belongs to the COG2384 protein family, RFM/class I, and has orthologues in Gram-positive and Gram-negative bacteria, with no homologues identified in eukaryotes to date. TrmK is well conserved in the bacterial kingdom with enzymes from a number of pathogenic bacteria, e.g. Vibrio cholerae, Listeria monocytogenes, Staphylococcus aureus, Streptococcus pneumoniae, showing a high sequence identity (>40%). The m1A22 modification has been identified only in tRNAs from bacteria) [Streptococcus pneumoniae, Vibrio cholerae, Listeria monocytogenes serotype 4b, Staphylococcus aureus]; metabolism (the methylation on the N1 atom of adenosine to form 1-methyladenosine (m1A) has been identified at nucleotide position 9, 14, 22, 57, and 58 in different tRNAs. In some cases, these modifications have been shown to increase tRNA structural stability and induce correct tRNA folding) [Streptococcus pneumoniae, Vibrio cholerae, Listeria monocytogenes serotype 4b, Staphylococcus aureus]; physiological function (the enzyme is essential for the bacterial survival) [Streptococcus pneumoniae, Vibrio cholerae, Listeria monocytogenes serotype 4b, Staphylococcus aureus]

Degut, C.; Roovers, M.; Barraud, P.; Brachet, F.; Feller, A.; Larue, V.; Al Refaii, A.; Caillet, J.; Droogmans, L.; Tisne, C. Structural characterization of B. subtilis m1A22 tRNA methyltransferase TrmK insights into tRNA recognition (2019), Nucleic Acids Res., 47, 4736-4750 .
Organisms: Bacillus subtilis, Bacillus subtilis 168, no activity in Escherichia coli
Natural substrates and products: S-adenosyl-L-methionine + adenine22 in tRNA -> S-adenosyl-L-homocysteine + N1-methyladenine22 in tRNA [Bacillus subtilis, Bacillus subtilis 168]; S-adenosyl-L-methionine + adenine22 in tRNASer -> S-adenosyl-L-homocysteine + N1-methyladenine22 in tRNASer [Bacillus subtilis, Bacillus subtilis 168]
Substrates and products: the methyltransferase TrmK (BsTrmK) is responsible for the formation of m1A22 in tRNA. BsTrmK displays a broad substrate specificity, and methylates seven out of eight tRNA isoacceptor families of Bacillus subtilis bearing an A22. In addition to a non-Watson-Crick base-pair between the target A22 and a purine at position 13, the formation of m1A22 by BsTrmK requires a full-length tRNA with intact tRNA elbow and anticodon stem. Measurements of the MTase activity using 32P-radiolabelled Bacillus subtilis tRNAs. Interaction between BsTrmK and the cofactor product S-adenosyl-L-homocysteine (SAH) is enthalpy-driven with a single binding site and a dissociation constant (KD) of 0.0017 mM, residues R9, L10, G77, D78, A94 and G95 are involved in SAH binding Bacillus subtilis ? the methyltransferase TrmK (BsTrmK) is responsible for the formation of m1A22 in tRNA. BsTrmK displays a broad substrate specificity, and methylates seven out of eight tRNA isoacceptor families of Bacillus subtilis bearing an A22. In addition to a non-Watson-Crick base-pair between the target A22 and a purine at position 13, the formation of m1A22 by BsTrmK requires a full-length tRNA with intact tRNA elbow and anticodon stem. Measurements of the MTase activity using 32P-radiolabelled Bacillus subtilis tRNAs. Interaction between BsTrmK and the cofactor product S-adenosyl-L-homocysteine (SAH) is enthalpy-driven with a single binding site and a dissociation constant (KD) of 0.0017 mM, residues R9, L10, G77, D78, A94 and G95 are involved in SAH binding; products: ? S-adenosyl-L-methionine + adenine22 in tRNA Bacillus subtilis S-adenosyl-L-homocysteine + N1-methyladenine22 in tRNA [Bacillus subtilis 168]; S-adenosyl-L-methionine + adenine22 in tRNA -> S-adenosyl-L-homocysteine + N1-methyladenine22 in tRNA [Bacillus subtilis 168]; S-adenosyl-L-methionine + adenine22 in tRNASer -> S-adenosyl-L-homocysteine + N1-methyladenine22 in tRNASer [Bacillus subtilis, Bacillus subtilis 168]; S-adenosyl-L-methionine + adenine22 in tRNASer interaction of BstRNASer with BsTrmK/SAH is deciphered by NMR. The tRNASer produced in Escherichia coli is less efficiently modified than the unmodified tRNASer; products: S-adenosyl-L-homocysteine + N1-methyladenine22 in tRNASer [Bacillus subtilis, Bacillus subtilis 168]; S-adenosyl-L-methionine + adenine22 in tRNATyr -> S-adenosyl-L-homocysteine + N1-methyladenine22 in tRNATyr [Bacillus subtilis, Bacillus subtilis 168]
Cofactors: S-adenosyl-L-methionine SAM, enzyme binding structure analysis, overview. SAM is modelled into the active site of BsTrmK, guided by the crystal structure of SAM-bound TrmK from Streptomyces pneumoniae (PDB ID 3KU1). The SAM cofactor is bound at the centre of the catalytic domain in a pocket with residues harbouring negative electrostatic potentials conserved amongst COG2384 proteins. The methyl group is pointing towards a region of positively charged and well conserved residues, likely important for tRNA binding [Bacillus subtilis]
Metals and ions: Mg2+ required [Bacillus subtilis]
Activators (+): DTT the higher oligomeric states of BsTrmK are formed via disulphide bonds involving the two cysteines in BsTrmK sequence at positions 35 and 152. Such bonds can be broken by addition of a reducing-agent, and addition of DTT to the MTase reaction buffer results in a dramatic increase of the enzymatic activity [Bacillus subtilis]
Function: the crystal structure of BsTrmK shows an N-terminal catalytic domain harbouring the typical Rossmann-like fold of Class-I methyltransferases and a C-terminal coiled-coil domain. Docking of BstRNASer to BsTrmK in complex with its methyldonor cofactor S-adenosyl-L-methionine (SAM) by NMR chemical shift mapping, modelling, overview. Both domains of BsTrmK participate in tRNA binding. BsTrmK recognises tRNA with very few structural changes in both partner, the non-Watson-Crick R13-A22 base-pair positioning the A22 N1-atom close to the SAM methyl group. BsTrmK requires the intact three-dimensional structure of tRNA to catalyse m1A22 formation [Bacillus subtilis]
Subunits: monomer BsTrmK is active as a monomer, the higher oligomeric states of BsTrmK are formed via disulphide bonds involving the two cysteines in BsTrmK sequence at positions 35 and 152. Such bonds can be broken by addition of a reducing-agent, and addition of DTT to the MTase reaction buffer results in a dramatic increase of the enzymatic activity [Bacillus subtilis]; More BsTrmK consists of an N-terminal Class I MTase domain linked to a C-terminal coiled-coil domain, structure comparisons, overview [Bacillus subtilis]
Temperature optimum: 37 assay at [Bacillus subtilis]
Crystal structure: sitting drop vapor diffusion method, mixing of 0.0016 ml of 3 mg/ml protein in 50 mM Tris-HCl, pH 8.0, 500 mM NaCl, and 2% glycerol, with crystallization solution containing 0.2 M ammonium acetate, 0.1 M sodium acetate trihydrate, pH 5.0, 30% w/v PEG 4000, and 8% 2-methyl-2,4-pentanediol, and equuilibration against 0.1 ml reservoir solution, microseeding, 4°C, X-ray diffraction structure determination and analysis, molecular replacement using structures of sp1610 (Streptococcus pneumoniae orthologue of BsTrmK, PDB code 3KR9), LMOf2365 1472 (Listeria Monocytogens, PDB code 3GNL) and of SAG1203 (Streptococcus agalactiae, PDB code: 3LEC) as templates, modelling [Bacillus subtilis]
Cloning: gene trmK, recombinant expression of His-tagged enzyme [Bacillus subtilis]
Purification: recombinant His-tagged enzyme by nickel affinity chromatography [Bacillus subtilis]
KM (mM): Michaelis-Menten kinetics, steady-state kinetic analysis of BsTrmK [Bacillus subtilis]; 0.000042 adenine22 in tRNASer recombinant enzyme, pH 8.0, 37°C, in vitro activity [Bacillus subtilis]; 0.000079 adenine22 in tRNASer recombinant enzyme, pH 8.0, 37°C, in vivo activity [Bacillus subtilis]
pH Optimum: 8 assay at [Bacillus subtilis]

Enzyme: EC 2.1.1.217: tRNA (adenine22-N1)-methyltransferase.
Class: Transferases > Transferring one-carbon groups > Methyltransferases
Synonyms: Sp1610, TrmK, tRNA: m1A22 methyltransferase
Roovers 2008, Protein: trmK (P54471)
Roovers 2008, Names used: TrmK; tRNA: m1A22 methyltransferase
Ta 2010, Protein: SP_1610 (A0A0H2UR54)
Ta 2010, Names used: Sp1610
Degut 2016, Protein: trmK (P54471) [Bacillus subtilis, Bacillus subtilis 168]
Degut 2016, Names used: TrmK [Bacillus subtilis]
Oerum 2017, Protein: A0A0E1R6X8 [Listeria monocytogenes serotype 4b, Listeria monocytogenes serotype 4b LL195]; A0A0D6HIR7 [Staphylococcus aureus]; A0A0H6U323 [Vibrio cholerae]
Oerum 2017, Names used: m1A22 MTase [Streptococcus pneumoniae, Vibrio cholerae, Listeria monocytogenes serotype 4b, Staphylococcus aureus]; TrmK [Streptococcus pneumoniae, Vibrio cholerae, Listeria monocytogenes serotype 4b, Staphylococcus aureus]
Degut 2019, Protein: trmK (P54471) [Bacillus subtilis, Bacillus subtilis 168]
Degut 2019, Names used: BsTrmK [Bacillus subtilis]; Class I MTase [Bacillus subtilis]; m1A22 tRNA methyltransferase [Bacillus subtilis]; TrmK [Bacillus subtilis]; yqfN [Bacillus subtilis]